An Integrative Transcriptional Network Revealed Spatial Molecular Interplay Underlying Alantolactone and Inulin Biosynthesis in Inula racemosa Hook f.
An Integrative Transcriptional Network Revealed Spatial Molecular Interplay Underlying Alantolactone and Inulin Biosynthesis in Inula racemosa Hook f. Romit Seth, et al. Int J Mol Sci. 2022 Oct;23(19):11213. PMC9570477, F7

(A) Predicted network representing enriched unigenes corresponding to starch and sucrose metabolic biosynthesis complementing the (B) enriched KEGG pathway; (C) inulin synthesis involving hydrolysis of sucrose followed by conversion of beta-D fructose to inulin via FFT gene.

Automatic matches of the figure's words to Homo sapiens gene names (unchecked): STS, UGP2, SST
